CAMK2D: pathway-derived functional interactions
Reactome functional interaction network. Organism: Homo sapiens.

- CAMK2D acts on [activation, catalysis] GRIA1, GRIA2, GRIA3, GRIA4, STAT1.
- CAMK2D acts on [activation] ATP2A1, ATP2A2, ATP2A3, HES1, MEF2B, MEF2C, MEF2D, PARP1, TLE1.
- CAMK2D acts on [catalysis, same complex, shared input] DLG1, DLG4.
- CAMK2D acts on [catalysis] AKAP5, CACNG2, CACNG3, CACNG4, CACNG8, EPB41L1, HSF1, IFNGR2, MDM2, MYO6.
- CAMK2D acts on and is acted on by [activation, catalysis] IFNG, IFNGR1, JAK1, JAK2.
- CAMK2D acts on and is inhibited (-) by [activation, inhibition] SLN.
- CAMK2D inhibits (-) [inhibition] SCN1B, SCN5A.
- CAMK2D inhibits (-) and is acted on by [activation, inhibition] FGF11, FGF12, FGF13, FGF14, RANGRF.
- CAMK2D is acted on by [catalysis] PPM1F.
- CAMK2D is acted on by [expression control] CTCF, EP300, RAD21.
- CAMK2D is functionally linked, without direction, to [same complex, shared input] ACTN2, CALM3, CAMK2A, CAMK2B, DLG2, DLG3, GRIN1, GRIN2B, LRRC7, NEFL.
- CAMK2D is functionally linked, without direction, to [same reaction] SRI.
- CAMK2D is inhibited by (-) [inhibition] PLN.